MNXR105834: Y+LAT2 Utilized transport

Reaction: L-lysine (MNXM1364268) [side 1] + Na(+) (MNXM27) [side 2] + L-glutamine (MNXM37) [side 2] = L-lysine (MNXM1364268) [side 2] + Na(+) (MNXM27) [side 1] + L-glutamine (MNXM37) [side 1]
Mass and charge balanced. Transport between compartments.
Compounds:
- L-lysine (MNXM1364268; chebi:32551), C6H15N2O2, charge 1, SMILES [NH3+]CCCC[C@H]([NH3+])C(=O)[O-]
- Na(+) (MNXM27; chebi:29101), Na, charge 1, SMILES [Na+]
- L-glutamine (MNXM37; chebi:58359), C5H10N2O3, charge 0, SMILES NC(=O)CC[C@H]([NH3+])C(=O)[O-]

The same reaction in each source database:
- BiGG r1922 (Y+LAT2 Utilized transport): L-Glutamine [cytosol] + Sodium [cytosol] + L-Lysine [extracellular] = L-Lysine [cytosol] + L-Glutamine [extracellular] + Sodium [extracellular]
- VMH r1922: Sodium [extracellular] + L-glutamine [extracellular] + L-lysine [cytosol] => Sodium [cytosol] + L-glutamine [cytosol] + L-lysine [extracellular]
